Tissue Transglutaminase Constitutively Activates HIF-1A Promoter and Nuclear FactorKB via a Non-Canonical Pathway
Tissue Transglutaminase Constitutively Activates HIF-1α Promoter and Nuclear Factor-κB via a Non-Canonical Pathway. Santosh Kumar, et al. PLoS One. 2012;7(11):e49321. PMC3501523, F7

Association of TG2 with IκBα results in its rapid degradation via non-proteasomal pathway and liberates the p65/RelA:p50 NF-κB complex. TG2 also associates in complex with the p65/RealA subunit of NF-κB and translocates to the nucleus where it binds to the cognate NF-κB binding site on the HIF-1α promoter and results in its transcription regulation. Increased expression of HIF-1α under normoxic conditions results in increased expression of various downstream target genes such as transcription repressors Zeb1, Zeb2, Snail1 and Twist, which induce EMT and promote cell survival, invasiveness, and cellular plasticity. Overall, these TG2-regulated changes contribute to increased chemoresistance and metastatic potential.

Automatic matches of the figure's words to Homo sapiens gene names (unchecked): SNAI1, NFKBIA, TWIST1, HIF1A, ARNT, ZEB1
